# 1. Barrier 1564688413 (PW122551)

Organism: Homo sapiens
Category: Signaling

## Proteins
5'-nucleotidase (NT5E, P21589)

## Compounds and other labels in the diagram
1-Methylhistidine; Organic halide